(S-adenosyl-L-methionyl)adenylate (cpd46346) in ModelSEED biochemistry

formula C25H35N11O11PS, charge 1, mass 728.652; SMILES C[S@@+](CC[C@H]([NH3+])C(=O)OP(=O)([O-])OC[C@H]1O[C@@H](n2cnc3c(N)ncnc32)[C@H](O)[C@@H]1O)C[C@H]1O[C@@H](n2cnc3c(N)ncnc32)[C@H](O)[C@@H]1O; InChIKey IRHNBGUBBDCVCV-WCQRARAFSA-O

MetaCyc CPD-22725

Formed in:
- ATP + S-Adenosyl-L-methionine + H+ <=> PPi + (S-adenosyl-L-methionyl)adenylate (rxn60142)
Consumed in:
- (S-adenosyl-L-methionyl)adenylate + a holo [ClbH non-ribosomal peptide synthase] <=> AMP + H+ (rxn57586)
- (S-adenosyl-L-methionyl)adenylate + a holo-[S-adenosyl-L-methionyl-carrier protein] <=> AMP + H+ + an S-adenosyl-L-methionine-[ S-adenosyl-L-methionyl-carrier protein] (rxn57870)